pentose phosphate pathway

Organism: Arabidopsis thaliana
Source: AraCyc PMN 17

Steps:
[pentose phosphate pathway (oxidative branch) I]
1. D-glucopyranose 6-phosphate + NADP+ => 6-phospho D-glucono-1,5-lactone + NADPH + H+ (EC 1.1.1.49; GLU6PDEHYDROG-RXN)
   enzyme: glucose-6-phosphate 1-dehydrogenase, encoded by G6PD2 (AT5G13110), G6PD1 (AT5G35790), G6PD3 (AT1G24280); inhibited by NADPH (competitive); located in plastid; evidence: PMID 15634201. Note: The enzyme encoded by this gene was recombinant expressed in E. coli and purified by affinity chromatography. The enzyme lost activity rapidly upon storage at 4°C, -20°C with or without 20% glycerol, or -80°C following snap-freezing. It utilized NADP+ but not NAD+ in a concentration-dependent manner and showed a concentration- dependent competitive inhibition by NADPH indicative of feedback inhibition by NADPH [PMID 15634201].
   enzyme: glucose-6-phosphate 1-dehydrogenase, encoded by G6PD5 (AT3G27300), G6PD6 (AT5G40760); inhibited by NADPH (competitive); located in cytosol; evidence: PMID 15634201. Note: The enzyme encoded by this gene was recombinant expressed in E. coli and purified by affinity chromatography. The enzyme lost activity rapidly upon storage at 4°C, -20°C with or without 20% glycerol, or -80°C following snap-freezing. It utilized NADP+ but not NAD+ in a concentration-dependent manner and showed a concentration- dependent competitive inhibition by NADPH indicative of feedback inhibition by NADPH [PMID 15634201].
   enzyme: glucose-6-phosphate dehydrogenase (NADP(+)), encoded by AT1G09420
2. 6-phospho D-glucono-1,5-lactone + H2O => H+ + D-gluconate 6-phosphate (EC 3.1.1.31; 6PGLUCONOLACT-RXN)
   enzyme: 6-phosphogluconolactonase, encoded by AT3G49360, AT1G13700, AT5G24420, AT5G24400, AT5G24410
3. D-gluconate 6-phosphate + NADP+ => D-ribulose 5-phosphate + CO2 + NADPH (EC 1.1.1.44; RXN-9952)
   enzyme: phosphogluconate dehydrogenase (NADP(+)-dependent, decarboxylating), encoded by AT3G02360, AT1G64190, AT5G41670
[pentose phosphate pathway (non-oxidative branch) I]
4. D-ribulose 5-phosphate <=> D-xylulose 5-phosphate (EC 5.1.3.1; RIBULP3EPIM-RXN)
   enzyme: ribulose-phosphate 3-epimerase, encoded by AT1G63290, AT5G61410, AT3G01850
5. D-ribulose 5-phosphate <=> D-ribose 5-phosphate (EC 5.3.1.6; RIB5PISOM-RXN)
   enzyme: ribose-5-phosphate isomerase, encoded by AT3G04790, AT1G71100, AT2G01290, AT5G44520, AT3G04880
6. D-ribose 5-phosphate + D-xylulose 5-phosphate <=> D-sedoheptulose 7-phosphate + D-glyceraldehyde 3-phosphate (EC 2.2.1.1; 1TRANSKETO-RXN)
   enzyme: transketolase, encoded by AT3G60750, AT2G45290
   follows step 4
7. D-sedoheptulose 7-phosphate + D-glyceraldehyde 3-phosphate <=> β-D-fructofuranose 6-phosphate + D-erythrose 4-phosphate (EC 2.2.1.2; TRANSALDOL-RXN)
   enzyme: transaldolase, encoded by AT1G12230, AT2G45290, AT5G13420
8. D-erythrose 4-phosphate + D-xylulose 5-phosphate <=> β-D-fructofuranose 6-phosphate + D-glyceraldehyde 3-phosphate (EC 2.2.1.1; 2TRANSKETO-RXN)
   enzyme: transketolase, encoded by AT3G60750

Genes (26): G6PD2, G6PD1, G6PD5, G6PD3, G6PD6, G6PD4, PGL2, PGL1, PGL5, EMB2024, PGL4, AT3G02360, AT1G64190, AT5G41670, AT1G63290, RPE, AT3G01850, EMB3119, RSW10, RPI2, AT5G44520, DRT102, AT3G60750, AT2G45290, AT1G12230, TRA2

Identifier: PENTOSE-P-PWY
Pathway class: Pentose Phosphate Pathways
Sub-pathways: pentose phosphate pathway (oxidative branch) I; pentose phosphate pathway (non-oxidative branch) I
